ASH1L
Type: protein
Organism: Homo sapiens
Identifier: Q9NR48
Protein name: Histone-lysine N-methyltransferase ASH1L

Curated causal relations that act on it:
1. NEUROG3 (Neurogenin-3) represses the expression of ASH1L by transcriptional regulation (indirect).
  Evidence (PMID 19028584; Homo sapiens): Ngn3 overexpression altered the expression of a number of regulatory genes, including ash1, ath3, ath5, chx10, neuroD, ngn1, ngn2, and NSCL1. Early gene ngn1 was induced, but ash1, ngn2, ath3, and chx10, whose expressions persist through later phases of neurogenesis, were down-regulated.